Organism: Salmonella paratyphi B (strain ATCC BAA-1250 / SPB7)

Member: GTP 3',8-cyclase, gene moaA (SPAB_02714), UniProt A9MTH7, EC 4.1.99.22
  GTP + AH2 + S-adenosyl-L-methionine = (8S)-3',8-cyclo-7,8-dihydroguanosine 5'-triphosphate + 5'-deoxyadenosine + L-methionine + A + H(+) [RHEA:49576]
  Cofactors: [4Fe-4S] cluster
  Evidence for the pathway: by sequence model
Member: Cyclic pyranopterin monophosphate synthase, gene moaC (SPAB_02712), UniProt A9MTH5, EC 4.6.1.17
  (8S)-3',8-cyclo-7,8-dihydroguanosine 5'-triphosphate = cyclic pyranopterin phosphate + diphosphate [RHEA:49580]
  Function: Catalyzes the conversion of (8S)-3',8-cyclo-7,8-dihydroguanosine 5'-triphosphate to cyclic pyranopterin monophosphate (cPMP).
  Evidence for the pathway: by sequence model

Pathway: molybdopterin biosynthesis (cofactor biosynthesis) in Salmonella paratyphi B (strain ATCC BAA-1250 / SPB7).
